A KEGG ortholog group

Pathways
* Calcium signaling pathway (map04020)
* cGMP-PKG signaling pathway (map04022)
* Neuroactive ligand-receptor interaction (map04080)
* Hormone signaling (map04081)
* Neuroactive ligand signaling (map04082)
* Adrenergic signaling in cardiomyocytes (map04261)
* Vascular smooth muscle contraction (map04270)
* map04900 (map04900)
* Salivary secretion (map04970)

Functional classification
* KEGG Orthology (KO) > Brite Hierarchies > Protein families: signaling and cellular processes > G protein-coupled receptors
* G protein-coupled receptors > Rhodopsin family > Biogenic amine > Adrenaline

The ortholog described above: adrenergic receptor alpha-1D
KEGG ortholog K04137
Symbol: ADRA1D

Genes in model organisms
* Homo sapiens (human): ADRA1D
* Mus musculus (house mouse): Adra1d
* Rattus norvegicus (rat): Adra1d
* Danio rerio (zebrafish): adra1d

Cross-references
* GO: 0004937

References
* Bruno JF et al. Molecular cloning and sequencing of a cDNA encoding a human alpha 1A adrenergic receptor. Biochem Biophys Res Commun 179:1485-90 (1991) PMID:1656955
